Relations of Homo sapiens LINC00899 in Comparative Toxicogenomics Database, through Pathway Commons

LINC00899 is affected by (+)-catechin [PMID 24763279]; S-(1,2-dichlorovinyl)-L-cysteine [PMID 35811015]; benzo[a]pyrene [PMID 27901495]; bisphenol A [PMID 31601247]; genistein [PMID 26865667]; lipopolysaccharide [PMID 35811015]; nickel atom [PMID 24768652, 25583101].